Ortholog: nicotinic acetylcholine receptor alpha-2
KEGG ortholog K04804
Symbol: CHRNA2

Pathways
* Neuroactive ligand-receptor interaction (map04080)

Diseases
* Nocturnal frontal lobe epilepsy (H00807)

Functional classification
* KEGG Orthology (KO) > Brite Hierarchies > Protein families: signaling and cellular processes > Ion channels
* Ion channels > Ligand-gated channels > Acetylcholine (nicotinic)

Genes in model organisms
* Homo sapiens (human): CHRNA2
* Mus musculus (house mouse): Chrna2
* Rattus norvegicus (rat): Chrna2
* Danio rerio (zebrafish): chrna2b, chrna2a

Cross-references
* GO: 0004889 0015464
* TC: 1.A.9.1

References
* Garcia-Colunga J and Miledi R. Effects of serotonergic agents on neuronal nicotinic acetylcholine receptors. Proc Natl Acad Sci U S A 92:2919-23 (1995) PMID:7708749
* Wada K et al. Functional expression of a new pharmacological subtype of brain nicotinic acetylcholine receptor. Science 240:330-4 (1988) PMID:2832952
